iYL1228: Glyoxylate Metabolism
Organism: Klebsiella pneumoniae subsp. pneumoniae MGH 78578
2 reactions and 2 genes.

1. Glycolate dehydrogenase (NAD) (GLYCLTDx), EC 1.1.1.79, 1.1.1.26, 1.1.1.29
   Glyoxylate + H+ + NADH => Glycolate C2H3O3 + NAD+  (cytosol)
   Genes: ycdW or tkrA

2. Glycolate dehydrogenase (NADP) (GLYCLTDy), EC 1.1.1.79
   Glyoxylate + H+ + NADPH => Glycolate C2H3O3 + NADP+  (cytosol)
   Genes: ycdW or tkrA